A KEGG ortholog group

Reactions catalysed:
- L-Anticapsin + L-Alanine + ATP <=> Bacilysin + Orthophosphate + ADP (R11064)

Pathways:
- Biosynthesis of various antibiotics (map00998)
- Metabolic pathways (map01100)
- Biosynthesis of secondary metabolites (map01110)

Modules:
- Bacilysin biosynthesis, prephenate => bacilysin (M00787)

Functional classification:
- Enzymes > 6. Ligases > 6.3  Forming carbon-nitrogen bonds > 6.3.2  Acid-D-amino-acid ligases (peptide synthases) > 6.3.2.49  L-alanine---L-anticapsin ligase

The ortholog described above: L-alanine-L-anticapsin ligase
KEGG ortholog K13037
Symbol: bacD
EC: 6.3.2.49

Genes in model organisms:
- Bacillus subtilis subsp. subtilis 168: bacD

Cross-references:
- COG: COG0439
- GO: 0034026

References:
- Tabata K et al. ywfE in Bacillus subtilis codes for a novel enzyme, L-amino acid ligase. J Bacteriol 187:5195-202 (2005) doi:10.1128/JB.187.15.5195-5202.2005
- Ozcengiz G and Ogulur I. Biochemistry, genetics and regulation of bacilysin biosynthesis and its significance more than an antibiotic. N Biotechnol 32:612-9 (2015) doi:10.1016/j.nbt.2015.01.006
